Keishakuchimoto
KEGG drug D06951
Also called: Keishishakuyakuchimoto

Properties
- Component: Cinnamon bark, Anemarrhena rhizome, (Glehnia root | Saposhnikovia root), Peony root, Ephedra herb, Glycyrrhiza, (Atractylodes rhizome | Atractylodes lancea rhizome), Processed aconite root, Ginger

Efficacy
- Analgesic, Antirheumatic

Classification
- Therapeutic category of drugs in Japan > 5  Crude drugs and Chinese medicine formulations > 52  Traditional Chinese medicines > 520  Traditional Chinese medicines > 5200  Traditional Chinese medicines
- Risk category of Japanese OTC drugs > Second-class OTC drugs > TCM formulas > Keishishakuyakuchimoto
- Traditional Chinese Medicine in Japan > Formulas > Formulas for clearing heat > Formulas for clearing heat
- Traditional Chinese Medicine in Japan > Formulas > Formulas for warming the interior > Formulas for warming the interior
- Traditional Chinese Medicine in Japan > Formulas > Formulas for dampness > Antirheumatic formulas

Comment
- Therapeutic category: 5200
- Product: D06951<JP>

Cross-references
- PubChem: 51091293
